Matrilin-1 - Matrilin-3 complex
Type: complex
Organism: Homo sapiens
Identifier: SIGNOR-C710
Members: MATN1, MATN3

Curated causal relations that act on it:
1. MATN1 (Matrilin-1) is a component of Matrilin-1 - Matrilin-3 complex (complex).
  Evidence (PMID 10660556; Homo sapiens, HEK-293-EBNA cell): Matrilin-3 is a recently identified member of the superfamily of proteins containing von Willebrand factor A-like domains and is able to form hetero-oligomers with matrilin-1 (cartilage matrix protein) via a C-terminal coiled-coil domain. Full-length matrilin-3 and a fragment lacking the assembly domain were expressed in 293-EBNA cells, purified, and subjected to biochemical characterization.
2. MATN3 (Matrilin-3) is a component of Matrilin-1 - Matrilin-3 complex (complex).
  Evidence (PMID 10660556; Homo sapiens, HEK-293-EBNA cell): Matrilin-3 is a recently identified member of the superfamily of proteins containing von Willebrand factor A-like domains and is able to form hetero-oligomers with matrilin-1 (cartilage matrix protein) via a C-terminal coiled-coil domain. Full-length matrilin-3 and a fragment lacking the assembly domain were expressed in 293-EBNA cells, purified, and subjected to biochemical characterization.